Relations of Homo sapiens PLK2 in Comparative Toxicogenomics Database, through Pathway Commons
Gene-to-gene relations here were derived automatically, often by joining two papers through a shared chemical. They need not mean that one gene acts on the other.

PLK2 has its expression controlled by CYP3A4 [PMID 33884520]; EGF [PMID 24758408]; ESR2 [PMID 20404318]; NAT10 [PMID 35877022]; NOG [PMID 27188386]; PPARA [PMID 19710929]; TP53 [PMID 12897130, 15016801, 16160013, 17982676, 29429933, 31585079].
PLK2 is affected by (-)-epigallocatechin 3-gallate [PMID 22079256]; 17beta-estradiol [PMID 14699072, 15598610, 16202921, 20404318, 20660070, 22574217 and 3 more]; 17beta-hydroxy-5alpha-androstan-3-one [PMID 29581250]; 2,2',5,5'-tetrachlorobiphenyl [PMID 36804509]; 3,4-dichloroaniline [PMID 24172598]; 5-aza-2'-deoxycytidine [PMID 23300844]; 5-fluorouracil [PMID 17982676]; 6-O-methylguanine [PMID 29666243]; Delta(9)-tetrahydrocannabinol [PMID 29691375]; L-BMAA [PMID 27796937]; Licochalcone B [PMID 33647349]; N(alpha)-methyl-L-tryptophan [PMID 31054353]; N-Nitrosopyrrolidine [PMID 32234424]; Silver [PMID 26014281]; aflatoxin B1 [PMID 19770486, 20106945, 21632981, 21641981, 22484513, 23052194 and 2 more]; all-trans-retinoic acid [PMID 17431108, 21934132, 23724009, 33167477]; aristolochic acid A [PMID 33212167]; benzene [PMID 12928149, 19162166]; benzo[a]pyrene [PMID 17879257, 19770486, 20064835, 20106945, 21632981, 21715664 and 6 more]; benzo[a]pyrene diol epoxide I [PMID 26238291]; bisphenol A [PMID 25181051, 27685785]; butan-1-ol [PMID 29432896]; butanal [PMID 26079696]; cadmium dichloride [PMID 26472689]; carbamazepine [PMID 25979313].
PLK2 is affected by carcinogenic agent [PMID 22269147]; chromium(6+) [PMID 28472532, 30690063]; cisplatin [PMID 21532991, 23300844, 25270620, 35842499]; cobalt dichloride [PMID 19320972]; copper(II) oxide [PMID 22077320]; copper(II) sulfate [PMID 19549813]; coumarin [PMID 35688186]; curcumin [PMID 26409325]; cyclosporin A [PMID 25562108, 27989131]; cylindrospermopsin [PMID 24921660]; dexamethasone [PMID 25047013]; dicrotophos [PMID 28302478]; dinophysistoxin 1 [PMID 28939011]; disodium selenite [PMID 18175754, 24383545]; diuron [PMID 24172598]; dorsomorphin [PMID 27188386]; doxorubicin [PMID 29803840]; etoposide [PMID 21527772]; fonofos [PMID 22847954]; formaldehyde [PMID 17938736]; genistein [PMID 23019147]; hydrogen peroxide [PMID 20044591]; indometacin [PMID 16984733]; irinotecan [PMID 15956246]; isobutanol [PMID 29432896].
PLK2 is affected by leflunomide [PMID 28988120]; mercury dibromide [PMID 26272509, 27188386]; methoxyacetic acid [PMID 15103026]; methylmercury chloride [PMID 23179753, 26272509, 27188386, 28001369, 34089799]; mutagen [PMID 22269147]; nickel sulfate [PMID 22714537]; ozone [PMID 23033980, 28623178]; p-chloromercuribenzoic acid [PMID 26272509, 27188386]; parathion [PMID 22847954]; perfluorooctane-1-sulfonic acid [PMID 27153767]; phenobarbital [PMID 19159669]; phenylmercury acetate [PMID 26272509, 27188386]; pirinixic acid [PMID 19710929]; potassium chromate [PMID 22079256, 22714537]; progesterone [PMID 20660070]; propanal [PMID 26079696]; quercetin [PMID 21632981]; quinolin-8-ol [PMID 21632981]; silicon dioxide [PMID 19073995, 25351596, 29203145, 33720480]; sodium arsenite [PMID 12760830, 22714537, 25266719]; sorafenib [PMID 26409325]; temozolomide [PMID 31758290]; terbufos [PMID 22847954]; thimerosal [PMID 16870260]; torcetrapib [PMID 23228038].
PLK2 is affected by trichostatin A [PMID 24935251, 26272509, 27188386]; tris(2-butoxyethyl) phosphate [PMID 29024780]; troglitazone [PMID 19140230, 20846491]; urethane [PMID 28818685]; valproic acid [PMID 23179753, 24383497, 26272509, 27188386, 28001369, 29154799].